Hippocampal Physiology, Altered
Key event 758, AOP-Wiki

Level of organisation: Tissue
Organ: brain
Component: process chemical synaptic transmission (GO:0007268), object synapse (GO:0045202), action abnormal
Upstream events: Hippocampal anatomy, Altered; Thyroxine (T4) in serum, Decreased; Hippocampal gene expression, Altered; Increase, Cell injury/death
Downstream events: Loss, Cochlear function; Cognitive function, decreased; Impairment, Learning and memory
Taxa (evidence): human (moderate), rat (high), mouse (high)
Life stages: During brain development (high)
Sex: Female (high), Male (high)

Part of:
- Upregulation of Thyroid Hormone Catabolism via Activation of Hepatic Nuclear Receptors, and Subsequent Adverse Neurodevelopmental Outcomes in Mammals (AOP 8, as key event)
- Inhibition of Thyroperoxidase and Subsequent Adverse Neurodevelopmental Outcomes in Mammals (AOP 42, as key event)
- Sodium Iodide Symporter (NIS) Inhibition and Subsequent Adverse Neurodevelopmental Outcomes in Mammals (AOP 134, as key event)
- Interference with thyroid serum binding protein transthyretin and subsequent adverse human neurodevelopmental toxicity (AOP 152, as key event)
- Thyroid Receptor Antagonism and Subsequent Adverse Neurodevelopmental Outcomes in Mammals (AOP 300, as key event)
- Binding to voltage gate sodium channels during development leads to cognitive impairment (AOP 442, as key event)
- AhR activation in the liver leading to Subsequent Adverse Neurodevelopmental Outcomes in Mammals (AOP 458, as key event)
- AhR activation in the thyroid leading to Subsequent Adverse Neurodevelopmental Outcomes in Mammals (AOP 459, as key event)
- Co-activation of IP3R and RyR leads to reduced IQ and increased socio-economic burden through non-cholinergic mechanisms (AOP 490, as key event)

How it works:
The hippocampus functions as a highly integrated and organized communication and information processing network with millions of interconnections among its constitutive neurons. Neurons in the hippocampus and throughout the brain transmit and receive information largely through chemical transmission across the synaptic cleft, the space where the specialized ending of the presynaptic axon terminus of the transmitting neuron meets the specialized postsynaptic region of the neuron that is receiving that information (Kandell et al., 2012).
During development (see KE 657: Hippocampal anatomy, Altered), as neurons reach their final destination and extend axonal processes, early patterns of electrical synaptic activity emerge in the hippocampus. These are large fields of axonal innervation of broad synaptic target sites that are replaced by more elaborate, but highly targeted and refined axonal projections and synaptic connectivity brought about by activity-dependent synaptic stabilization, pruning, or synapse elimination. This is a classic case of the interaction between physiological and anatomical development, where anatomy develops first, and is ‘reshaped’ by physiological function (Kutsarova et al., 2017).
In the rat, excitatory processes are fully mature in area CA1 of hippocampus within 2 weeks of birth with inhibitory processes lagging begin by several weeks (Muller et al., 1989; Michelson and Lothman, 1988; Harris and Teyler, 1984). In hippocampal slices, inhibitory function in area CA1 field is first seen on postnatal day 5, increasing in strength at postnatal day 12 through 15. In vivo studies fail to detect inhibition until postnatal day 18 with steady increase thereafter to adult levels by postnatal day 28. Synaptic plasticity in the form of long-term potentiation (LTP) is absent in the very young animal, only emerging about postnatal day 14, appearing to require the stability of both excitatory and inhibitory function to be established (Muller et al., 1989; Bekenstein and Lothman, 1991). These features of the maturation of hippocampal physiology are paralleled in dentate gyrus, but as with anatomical indices in the rat, the development of these physiological parameters lag behind the CA1 by about 1 week. As described in structural development in KE4, a very similar pattern of maturation occurs in the human developing hippocampus, but with a trajectory that is largely complete before birth.

How it is measured or detected:
In animals, synaptic function in the hippocampus has been examined with imaging techniques, but more routinely, electrical field potentials recorded in two subregions of the hippocampus, area CA1 and dentate gyrus, have been assessed in vivo or in vitro. Field potentials recorded in both regions of the hippocampus reflect the summed synaptic response of a population of neurons following direct stimulation of input pathways across a monosynaptic connection. Changes in response amplitude due to chemical perturbations and other stressors (e.g., chemical exposures, nutritional deficits, gene knockouts) is evidence of altered synaptic function. This can be measured in vitro, in vivo, or in hippocampal slices taken from treated animals (Gilbert and Burdette, 1995). The most common physiological measurements used to assess the function of the hippocampus are excitatory synaptic transmission, inhibitory synaptic transmission, and synaptic plasticity in the form of LTP.
Excitatory Synaptic Transmission: Two measures, the excitatory postsynaptic potential (EPSP) and the population spike are derived from the compound field potential at increasing stimulus strengths. The function described by the relationship of current strength (input, I) and evoked response (output, O), the I-O curve is the measure of excitatory synaptic transmission (Gilbert and Burdette, 1995).
Inhibitory Synaptic Transmission: Pairs of stimulus pulses delivered in close temporal proximity are used to probe the integrity of inhibitory synaptic transmission. The response evoked by the second pulse of the pair at brief intervals (<30 msec) arrives during the activation of feedback inhibitory loops in the hippocampus. An alteration in the degree of suppression to the 2nd pulse of the pair reflects altered inhibitory synaptic function (Gilbert and Burdette, 1995).
Long Term Potentiation (LTP): LTP is widely accepted to be a major component of the cellular processes that underlie learning and memory (Malenka and Bear, 2004; Bramham and Messaoudi, 2005). LTP represents, at the synapse and molecular level, the coincident firing of large numbers of neurons that are engaged during a learning event. The persistence of LTP emulates the duration of the memory. Synaptic plasticity in the form of LTP is assessed by delivering trains of high frequency stimulation to induce a prolonged augmentation of synaptic response. Probe stimuli at midrange stimulus strengths are delivered before and after application of LTP-inducing trains. The degree of increase in EPSP and PS amplitude to the probe stimulus after train application, and the duration of the induced synaptic enhancement are metrics of LTP. Additionally, contrasting I-O functions of excitatory synaptic transmission before and after (hours to days) LTP is induced is also a common measure of LTP maintenance (Bramham and Messaoudi, 2005; Kandell et al., 2012; Malenka and Bear, 2004). LTP has been assessed also using in vitro neuronal networks (Odawara et al., 2016; Pre et al., 2022).
Excitatory and inhibitory synaptic currents (EPSCs and IPSCs) can also be measured in single cells, mostly ex vivo within slices of hippocampus using intracellular and patch clamp techniques as described in previous KEs. These same outputs can evaluate the integrity of synaptic transmission and synaptic plasticity.
Synaptic function in the human hippocampus has been assessed using electroencephalography (EEG) and functional neuroimaging techniques (Clapp et al., 2012). EEG is a measure of electrical activity over many brain regions but primarily from the cortex using small flat metal discs (electrodes) placed over the surface of the skull. It is a readily available test that provides evidence of how the brain functions over time. Functional magnetic resonance imaging or functional MRI (fMRI) uses MRI technology to measure brain activity by detecting associated changes in blood flow. This technique relies on the fact that cerebral blood flow and neuronal activation are coupled. Positron emission tomography (PET) is a functional imaging technique that detects pairs of gamma rays emitted indirectly by a radionuclide (tracer) injected into the body (Tietze, 2012; McCarthy, 1995). Like fMRI, PET scans indirectly measure blood flow to different parts of the brain – the higher the blood flow, the greater the activation (McCarthy, 1995). These techniques have been widely applied in clinical and research settings to assess learning and memory in humans and can provide information targeted to hippocampal functionality (McCarthy, 1995; Smith and Jonides, 1997; Willoughby et al., 2014; Wheeler et al., 2015; Gilbert et al., 1998).
Assays of this type are fit for purpose, have been well accepted in the literature, and are reproducible across laboratories. The assay directly measures the key event of altered neurophysiological function.

Taxonomic applicability:
Most of the evidence for this key event comes from work in rodent species (i.e., rat, mouse). There is a moderate amount of evidence from other species, including humans (Clapp et al., 2012).

References:
Bekenstein JW, Lothman EW. An in vivo study of the ontogeny of long-term potentiation (LTP) in the CA1 region and in the dentate gyrus of the rat hippocampal formation. Brain Res Dev Brain Res. 1991 Nov 19;63(1-2):245-
Bramham CR, Messaoudi E (2005) BDNF function in adult synaptic plasticity: the synaptic consolidation hypothesis. Prog Neurobiol 76:99-125.
Clapp WC, Hamm JP, Kirk IJ, Teyler TJ. Translating long-term potentiation from animals to humans: a novel method for noninvasive assessment of cortical plasticity. Biol Psychiatry. 2012 Mar 15;71(6):496-502.
Gilbert, M.E. and Burdette, L.J. (1995). Hippocampal Field Potentials: A Model System to Characterize Neurotoxicity. In Neurotoxicology: Approaches and Methods. L.W Chang and W. Slikker (Eds). Academic Press:New York, 183-204.
Gilbert ME, Mack CM. Chronic lead exposure accelerates decay of long-term potentiation in rat dentate gyrus in vivo. Brain Res. 1998 Apr 6;789(1):139-49.
Harris KM, Teyler TJ. Developmental onset of long-term potentiation in area CA1 of the rat hippocampus. J Physiol. 1984. 346:27-48.
Kandell, E., Schwartz, J., Siegelbaum, A. and Hudspeth, A.J. (2012) Principles of Neural Science, 5th Edition. Elsevier, North Holland.
Kutsarova E, Munz M, Ruthazer ES. Rules for Shaping Neural Connections in the Developing Brain. Front Neural Circuits. 2017 Jan 10;10:111. doi: 10.3389/fncir.2016.00111.
Malenka RC, Bear MF (2004) LTP and LTD: an embarrassment of riches. Neuron 44:5-21.
McCarthy, G. (1995) Review: Functional Neuroimaging and Memory. The Neuroscientist, 1:155-163.
Michelson HB, Lothman EW. An in vivo electrophysiological study of the ontogeny of excitatory and inhibitory processes in the rat hippocampus. Brain Res Dev Brain Res. 1989 May 1;47(1):113-22.
Muller D, Oliver M, Lynch G. Developmental changes in synaptic properties in hippocampus of neonatal rats. Brain Res Dev Brain Res. 1989 Sep 1;49(1):105-14.
OECD Initial Recommendations on Evaluation of Data from the Developmental Neurotoxicity (DNT) In-Vitro Testing Battery; Series on Testing and Assessment No. 377. 2023. Available at: https://one.oecd.org/document/ENV/CBC/MONO(2023)13/en/pdf
Smith, E and Jonides, J. (1997). Working Memory: A View from Neuroimaging. Cognitive Psychology, 33:5-42.
Tietze, KJ. (2012). Review of Laboratory and Diagnostic Tests- Positron Emission Tomography. In Clinical Sills for Pharmacists, 3rd Edition, pp 86-122.
Wheeler SM, McLelland VC, Sheard E, McAndrews MP, Rovet JF (2015) Hippocampal Functioning and Verbal Associative Memory in Adolescents with Congenital Hypothyroidism. Front Endocrinol (Lausanne) 6:163.
Willoughby KA, McAndrews MP, Rovet JF (2014) Effects of maternal hypothyroidism on offspring hippocampus and memory. Thyroid 24:576-584.